Overactivation, NMDARs leads to Acetylcholinesterase (AchE) Inhibition
Key event relationship 3068, AOP-Wiki
Upstream event: Overactivation, NMDARs
Downstream event: Acetylcholinesterase (AchE) Inhibition

Part of:
- Neuron defect induced early behavioral change (AOP 471)